LYS1 (SGD:S000001473)
Organism: Saccharomyces cerevisiae S288C
Type: Gene Ontology causal activity model

Annotated activities:
- LYS1 has mRNA binding [direct assay: PMID 20844764]
- LYS1 acts in L-lysine biosynthetic process [mutant phenotype: PMID 17247984]
- LYS1 has saccharopine dehydrogenase (NAD+, L-lysine-forming) activity [direct assay: PMID 17002315]
Other statements:
- LYS1 (located in cytoplasm) [high throughput direct assay: PMID 11914276]